Reaction: 2 iron(3+) (CHEBI:29034) + 2 hydroquinones (CHEBI:24646) + 1,4-benzoquinones (CHEBI:132124) => hydroquinones (CHEBI:24646) + 2 iron(2+) (CHEBI:29033) + 2 hydron (CHEBI:15378) + 2 1,4-benzoquinones (CHEBI:132124)

Mechanism proposal 1 (rating 3 of 3): Glu272 deprotonates the quinol substrate. His161 (bound to a Rieske iron-sulfur cluster) deprotonates the second alcohol group. This initiates a single electron transfer to the Rieske iron-sulfur cluster forming the semi-quinone intermediate. The alkoxide of the semi-quinone intermediate initiates a second single electron transfer (forming the first quinone product) through two heme groups to the quinone substrate, which initiates double bond rearrangement generating a semi-quinone intermediate. Water deprotonates His161, which initiates a single electron transfer from the Rieske iron-sulfur complex to the heme group of cytochrome-c1. Concurrently, water deprotonates Glu272. Glu272 deprotonates the second quinol substrate. His161 (bound to a Rieske iron-sulfur cluster) deprotonates the second alcohol group. This initiates a single electron transfer to the Rieske iron-sulfur cluster forming the semi-quinone intermediate. The alkoxide of the second semi-quinone intermediate initiates a second single electron transfer (forming the second quinone product) through two heme groups to the semi-quinone substrate, which initiates double bond rearrangement generating the quinol product, that deprotonates Lys228 through a water molecule. Water deprotonates His161, which initiates a single electron transfer from the Rieske iron-sulfur complex to the heme group of cytochrome-c1. Concurrently, water deprotonates Glu272.
Step 1. The initial single electron oxidation of the quinol occurs at the Qo site. Glu272 deprotonates the quinol substrate. His161 (bound to a Rieske iron-sulfur cluster) deprotonates the second alcohol group. This initiates a single electron transfer to the Rieske iron-sulfur cluster forming the semi-quinone intermediate.
Step 2. The alkoxide of the semi-quinone intermediate initiates a second single electron transfer (forming the first quinone product) through two heme groups to the quinone substrate, which initiates double bond rearrangement generating a semi-quinone intermediate. The second electron oxidation of the semiquinone occurs at the Qo site. This second electron is transferred to hemes bL (HEM401) and bH (HEM402) in sequence, ending at the quinone in the Qi site. The rotational displacement of Glu295 in the Qo site is favourable for its proton transfer in the next reaction step. The first electron reduction of quinone occurs in the Qi site and is shown here as being concurrent with the second electron oxidation. However, it is unclear of the exact timings of these events. It has been documented [PMID:12885240] that the ubisemiquinone radical produced during this step required an alkaline pH to be stable in the Qi site, consistent with the assumption that both Asp228 and His201 are deprotonated. Furthermore, electron nuclear double resonance experiments showed exchangeable H-bonds bonds to the ubisemiquinone radical, suggesting that the water-mediated H-bonding acts to stabilise the free radical formed.
Step 3. Water deprotonates His161, which initiates a single electron transfer from the Rieske iron-sulfur complex to the heme group of cytochrome-c1. Concurrently, water deprotonates Glu272. This step represents the regeneration of the Qo active site in order that the second quinol molecule may be oxidised. The transfer of the electron from the iron-sulfur cluster is shown here as being a concerted transfer from the iron-sulfur cluster to the cytochrome-c1 and then to the soluble electron acceptor. However, the exact timings of these transfers with respect to the mechanism is unclear. The rotational displacement of Glu272 occurs prior to this step and is favourable for the transfer of its proton to the bulk solvent. The Rieske iron-sulfur cluster (now Fe(II)Fe(III)S2) also undergoes a conformational change to allow it to reach the cytochrome-c1 (HEM3) for the electron transfer. These local movements are clearly complexed with the oxidation of heme bH and ubiquinone reduction.
Step 4. Glu272 deprotonates the second quinol substrate. His161 (bound to a Rieske iron-sulfur cluster) deprotonates the second alcohol group. This initiates a single electron transfer to the Rieske iron-sulfur cluster forming the semi-quinone intermediate. The initial single electron oxidation of the second quinol occurs at the Qo site. This first electron is initially transferred to the Rieske iron-sulfur cluster.
Step 5. The alkoxide of the second semi-quinone intermediate initiates a second single electron transfer (forming the second quinone product) through two heme groups to the semi-quinone substrate, which initiates double bond rearrangement generating the quinol product, that deprotonates Lys228 through a water molecule. The second electron oxidation of the semiquinone occurs at the Qo site. This second electron is transferred to hemes bL (HEM401) and bH (HEM402) in sequence, ending at the semiquinone anion in the Qi site. The rotational displacement of Glu295 in the Qo site is favourable for its proton transfer in the next reaction step. The first electron reduction of quinone occurs in the Qi site and is shown here as being concurrent with the second electron oxidation.
Step 6. Water deprotonates His161, which initiates a single electron transfer from the Rieske iron-sulfur complex to the heme group of cytochrome-c1. Concurrently, water deprotonates Glu272. This step represents the final regeneration of the Qo active site. The transfer of the electron from the iron-sulfur cluster is shown here as being a concerted transfer from the iron-sulfur cluster to the cytochrome-c1 and then to the soluble electron acceptor. However, the exact timings of these transfers with respect to the mechanism is unclear. The rotational displacement of Glu272 occurs prior to this step and is favourable for the transfer of its proton to the bulk solvent. The Rieske iron-sulfur cluster (now Fe(II)Fe(III)S2) also undergoes a conformational change to allow it to reach the cytochrome-c1 (HEM3) for the electron transfer. These local movements are clearly complexed with the oxidation of heme bH and ubiquinone reduction.
Step 7. The catalytic Qi site is regenerated through the uptake of two protons from the negative side of the membrane. These uptake pathways (not explicitly shown) were proposed based on analysis of bound water molecules (Lange et al. [PMID:11726495]).
Chemical components: native state of cofactor regenerated, intermediate terminated, radical propagation, overall product formed, native state of enzyme regenerated, proton relay, electron transfer, radical formation, cofactor used, electron relay, overall reactant used, intermediate formation, proton transfer, radical termination
References: (PMID:12885240); (PMID:17145759); (PMID:16005845); (PMID:11726495); (PMID:18973379)

Catalytic residues:
- Glu272 (Glu272 in PDB 1ezv chain C, CATH 1.20.810.10): hydrogen bond acceptor, hydrogen bond donor, proton acceptor, proton donor, radical stabiliser
- Lys228 (Lys228 in PDB 1ezv chain C, CATH 1.20.810.10): electrostatic stabiliser, hydrogen bond acceptor, hydrogen bond donor, proton acceptor, proton donor, radical stabiliser
- His181 (His181 in PDB 1ezv chain E, CATH 2.102.10.10): covalently attached, hydrogen bond acceptor, hydrogen bond donor, proton acceptor, proton donor, radical stabiliser
- His202 (His202 in PDB 1ezv chain C, CATH 1.20.810.10): electrostatic stabiliser, hydrogen bond donor, radical stabiliser
- Asp229 (Asp229 in PDB 1ezv chain C, CATH 1.20.810.10): electrostatic stabiliser, hydrogen bond acceptor, radical stabiliser
- Ser206 (Ser206 in PDB 1ezv chain C, CATH 1.20.810.10): electrostatic stabiliser, hydrogen bond donor, radical stabiliser

The enzyme is ubiquinol-cytochrome-c reductase (EC 7.1.1.8), M-CSA entry 208. Reference protein: RIP1 (P08067) of Saccharomyces cerevisiae (strain ATCC 204508 / S288c) (Baker's yeast); CYT1 (P07143) of Saccharomyces cerevisiae (strain ATCC 204508 / S288c) (Baker's yeast); COB (P00163) of Saccharomyces cerevisiae (strain ATCC 204508 / S288c) (Baker's yeast).
Ubiquinol-cytochrome c reductase is a redox driven proton pump that utilises the free energy of ubiquinol reduction for the creation of a proton gradient across membranes (periplasma in prokaryotes and intermembrane space in mitochondria) membrane. The proton-motive Q cycle mechanism best explains experimental results on the ET pathway through the four redox centres of the bc1 complex. The mechanism postulates two separate quinone binding sites, one for quinol oxidation (Qo site) and the other for quinone reduction (Qi site), and a bifurcated electron flow at the Qo site where the first electron from the the substrate quinol is transferred sequentially to the ISP domain (containing an iron-sulfur complex) to the cyt. c1 domain (containing a 1c type heme), and eventually to the soluble electron acceptor cyt. c, whereas the second electron is transferred to the b-type hemes bL and bH in sequence, ending at a quinone or a semiquinone anion at the Qi site. The complete Q cycle consumes two molecules of quinol, generates one molecule of quinone and translocates four protons to the positive side of the membrane. The exact order of the steps in this mechanism remains unclear. There is evidence of a long range interaction between both catalytic sites. Although it is not entirely clear is the oxidation/reduction of the quinol/quinone species are concerted or stepwise, evidence supports the stepwise manner shown here. It has been documented [PMID:12885240] that the ubisemiquinone radical produced during this step required an alkaline pH to be stable in the Qi site, consistent with the assumption that both Asp228 and His201 are deprotonated. Furthermore, electron nuclear double resonance experiments showed exchangeable H-bonds bonds to the ubisemiquinone radical, suggesting that the water-mediated H-bonding acts to stabilise the free radical formed.
